Reaction: 7-chloro-L-tryptophan:oxygen oxidoreductase
KEGG reaction R09560

Equation
7-Chloro-L-tryptophan + Oxygen <=> 2-Imino-3-(7-chloroindol-3-yl)propanoate + Hydrogen peroxide

Compounds
Oxygen (C00007, O2)
Hydrogen peroxide (C00027, H2O2)
7-Chloro-L-tryptophan (C19687, C11H11ClN2O2)
2-Imino-3-(7-chloroindol-3-yl)propanoate (C19688, C11H9ClN2O2)

Substrate-product pairs
7-Chloro-L-tryptophan / 2-Imino-3-(7-chloroindol-3-yl)propanoate (RC02566)
Oxygen / Hydrogen peroxide (RC02755)

Pathways
Staurosporine biosynthesis (map00404)
Metabolic pathways (map01100)
Biosynthesis of secondary metabolites (map01110)

Modules
Rebeccamycin biosynthesis, tryptophan => rebeccamycin (M00789)

Enzymes
7-chloro-L-tryptophan oxidase (EC 1.4.3.23)

Orthologs
7-chloro-L-tryptophan oxidase (rebO, K19884)

Cross-references
RHEA: 27305
